MNXR134926: 12-methyl-tridecanoyl-ACP:malonyl-[acyl-carrier-protein] C-acyltransferase (decarboxylating)

Reaction: CO2 (MNXM13) + ACP (MNXM740696) + 14-methyl-3-oxo-pentadecanoyl-ACP (MNXM9701) = 12-methyl-tridecanoyl-ACP (MNXM6637) + Malonyl-acyl-carrierprotein- (MNXM731940)
Not balanced or not checked.
Compounds:
- CO2 (MNXM13; chebi:16526), CO2, charge 0, SMILES O=C=O
- ACP (MNXM740696; seedM:cpd11493)
- 14-methyl-3-oxo-pentadecanoyl-ACP (MNXM9701; seedM:cpd11566)
- 12-methyl-tridecanoyl-ACP (MNXM6637; seedM:cpd11565)
- Malonyl-acyl-carrierprotein- (MNXM731940; seedM:cpd11492)
EC numbers: 2.3.1.0

The same reaction in each source database:
- ModelSEED rxn05429 (12-methyl-tridecanoyl-ACP:malonyl-[acyl-carrier-protein] C-acyltransferase (decarboxylating)): Malonyl-acyl-carrierprotein- + 12-methyl-tridecanoyl-ACP = CO2 + ACP + 14-methyl-3-oxo-pentadecanoyl-ACP
